Pathway: glycerol degradation via glycerol kinase pathway
Organism: Streptococcus uberis (strain ATCC BAA-854 / 0140J)

Class: Polyol metabolism

Sub-pathway: sn-glycerol 3-phosphate from glycerol
Step 1 of 1: Glycerol kinase, gene glpK (SUB1433), UniProt B9DV90, EC 2.7.1.30
  glycerol + ATP = sn-glycerol 3-phosphate + ADP + H(+) [RHEA:21644]
  Regulation: Activated by phosphorylation and inhibited by fructose 1,6-bisphosphate (FBP).
  Evidence for the pathway: by sequence model
